Mitotane
Xenopus laevis, Comparative Toxicogenomics Database, MeSH D008939

Interactions in context:
- Mitotane inhibits the reaction [[6-fluorotestosterone co-treated with Norgestrel] binds to and results in increased activity of AR.L protein] (PMID 33049310)
- Mitotane binds to and results in increased activity of ESR1.L protein (PMID 33049310)
- Mitotane binds to and results in increased activity of ESR2.L protein (PMID 33049310)
